Chemical structure of wybutosine (yW), all appended groups are colored
Wybutosine biosynthesis: Structural and mechanistic overview. Phanélie Perche-Letuvée, et al. RNA Biol. 2014 Dec;11(12):1508-1518. PMC4615248, F1

(A) Chemical structure of wybutosine (yW), all appended groups are colored. (B) Secondary structure of yeast tRNAPhe. (C) Chemical structure of SAM. (D) Biosynthetic pathway of yW. Trm5 methylates G37 to produce m1G37; TYW1, a Radical-SAM enzyme, catalyzes the formation of 4-demethylwyosine (imG-14) using pyruvate as a co-substrate; TYW2 appends the α-amino-α-carboxypropyl moiety of SAM to produce 7-aminocarboxypropyl-demethylwyosine (yW-72); TYW3 methylates N4 of yW-72 to produce 7-aminocarboxypropyl-wyosine (yW-58); and TYW4 both transfers a carboxymethyl group and methylates yW-58 to yield yW.
